MNXR130830: papain

Reaction: 2-Aminobenzoyl-QIIFQ + QPQQS-3-nitrotyrosine-PPD = 2-Aminobenzoyl-QIIFQQPQQS-3-nitrotyrosine-PPD + H2O
Not balanced or not checked.
EC numbers: 3.4.22; 3.4.22.2 (papain)

The same reaction in each source database:
- SABIO-RK 11829: H2O + 2-Aminobenzoyl-QIIFQQPQQS-3-nitrotyrosine-PPD = QPQQS-3-nitrotyrosine-PPD + 2-Aminobenzoyl-QIIFQ
